Reaction: CO2 (MNXM13) + beta-alanine (MNXM144) + NH4(+) (MNXM729302) = 3-(carbamoylamino)propanoate (MNXM802)
Not balanced or not checked.
Compounds:
- CO2 (MNXM13; chebi:16526), CO2, charge 0, SMILES O=C=O
- beta-alanine (MNXM144; chebi:57966), C3H7NO2, charge 0, SMILES [NH3+]CCC(=O)[O-]
- NH4(+) (MNXM729302; chebi:28938), H4N, charge 1, SMILES [H][N+]([H])([H])[H]
- 3-(carbamoylamino)propanoate (MNXM802; chebi:11892), C4H7N2O3, charge -1, SMILES NC(=O)NCCC(=O)[O-]

The same reaction in each source database:
- ModelSEED: 3-Ureidopropanoate = CO2 + NH3 + beta-Alanine

Names: BETA-UREIDOPROPIONASE-RXN; reac_211

Source identifiers: ModelSEED rxn30622
MetaNetX MNXR179305
